# Kyanoviridae HNH endonuclease
KEGG ortholog K27514
